Target: UBE2S
Organism: Homo sapiens
Identifier: Q16763
Protein name: Ubiquitin-conjugating enzyme E2 S

Regulation collected from pathway and interaction resources:
- FZR1 (Fizzy-related protein homolog) activates UBE2S [HINT, SIGNOR, Wang; PMID 19822757, 23708001, 25306918, 25306923]
- AKT1 (RAC-alpha serine/threonine-protein kinase) activates UBE2S [PhosphoSite, REACH, RLIMS-P, SIGNOR, Sparser, iPTMnet; PMID 27593939, 29562639, 34123793]
- CDC20 (Cell division cycle protein 20 homolog) activates UBE2S [HINT, SIGNOR; PMID 25306918, 25306923, 19822757]
- RPS27A+UBA1 complex activates UBE2S [SIGNOR; PMID 34199813]
- RPS27A+UBA6 complex activates UBE2S [SIGNOR; PMID 34199813]
- UBA1+UBA52 complex activates UBE2S [SIGNOR; PMID 34199813]
- UBA1+UBB complex activates UBE2S [SIGNOR; PMID 34199813]
- UBA1+UBC complex activates UBE2S [SIGNOR; PMID 34199813]
- UBA52+UBA6 complex activates UBE2S [SIGNOR; PMID 34199813]
- UBA6+UBB complex activates UBE2S [SIGNOR; PMID 34199813]
- UBA6+UBC complex activates UBE2S [SIGNOR; PMID 34199813]
- XRCC6 (DNA repair protein Ku70) activates UBE2S [SIGNOR; PMID 27593939]
- Signalling regulators without a cited paper, each activates UBE2S: CDC14B [Wang]
- EGR1 (Early growth response protein 1) induces transcription of UBE2S [PAZAR, TRRUST, DoRothEA confidence A; PMID 18780286]
- MYC (Myc proto-oncogene protein) induces transcription of UBE2S [TFactS; PMID 11085504]
- SRF (Serum response factor) induces transcription of UBE2S [TRRUST, DoRothEA confidence D; PMID 18780286]
- Phosphorylation at Thr152 by AKT1 [PhosphoSite, REACH, RLIMS-P, SIGNOR, Sparser; PMID 27593939, 29562639, 34123793]
- Binding partners, no direction known: ANAPC11 [HINT, Wang; PMID 20080579, 21700221, 22529100, 23288039, 23708001, 23708605, 23972993, 25043029, 25306918, 25306923, 25490258, 25825779, 25859049, 26811472, 27114510, 27120157, 27259151, 27522463, 27601667, 29517484, 32076268, 32152539, 32307883, 32393902, 33082289, 33306668, 34942047, 34942119, 35634770]; ANAPC2 [DIP, HINT, Wang; PMID 23708001, 25306918, 25306923, 37735619]; ANAPC4 [HINT, Wang; PMID 25306923, 37735619]; BIRC2 [HINT, Lit-BM-17; PMID 21048196, 21113135]; CDC23 [HINT, Wang; PMID 23708001, 25306918, 25306923]; UBB [HINT, Lit-BM-17; PMID 26828794]; UBC [HINT, Lit-BM-17; PMID 12524449, 12938929, 20622874, 21376237, 25306918, 28943312, 30017913, 30631154, 31230944, 33082289, 34642328, 34942047]

Intercellular roles and location: intracellular